Kinetic measurements of one enzymatic reaction
Bacillus subtilis: 2-hydroxymuconate tautomerase (EC 5.3.2.6), ywhB (P70994). Source: Kinetic and stereochemical analysis of YwhB, a 4-oxalocrotonate tautomerase homologue in Bacillus subtilis: mechanistic implications for the YwhB- and 4-oxalocrotonate tautomerase-catalyzed reactions (PMID 17902707).
  - reverse direction; rate law Michaelis-Menten; recombinant; pH 7.3, 23 °C; Km(2-Hydroxyhepta-2,4-dienedioate) 0.000335 ± 5.5e-05 M, kcat 3 ± 0.4 s^-1, kcat/Km(2-Hydroxyhepta-2,4-dienedioate) 9000 ± 1500 M^-1 s^-1, concentration(unknown compound) 3.2 mg/ml

Reaction: 2-Oxohept-3-enedioate <-> 2-Hydroxyhepta-2,4-dienedioate (SABIO-RK)